tri-(2-chloroisopropyl)phosphate
Gallus gallus, Comparative Toxicogenomics Database, MeSH C072782

Tri-(2-chloroisopropyl)phosphate results in increased expression of mRNA:
- CYP2C23A, CYP3A7, UGT1A9 (PMID 22268003)
- DIO1, FABP1 (PMID 23629516)

Tri-(2-chloroisopropyl)phosphate results in decreased expression of mRNA:
- FABP1, IGF1, THRSP, TTR (PMID 22268003)
